beta-D-Fructose 6-phosphate (cpd19035) in ModelSEED biochemistry

formula C6H11O9P, charge -2, mass 260.0; SMILES O=P([O-])([O-])OC[C@H]1O[C@](O)(CO)[C@@H](O)[C@@H]1O; InChIKey BGWGXPAPYGQALX-ARQDHWQXSA-L

Synonyms: 6-O-phosphonato-beta-D-fructofuranose; A-D-fructose-6-P; D-fructofuranose 6-phosphate; D-fructose 6-phosphate; D-fructose-6-P; D-fructose-6-phosphate; F6P; beta-D-fructofuranose 6-phosphate

KEGG C05345; MetaCyc FRUCTOSE-6P; ChEBI 57634; BiGG f6p, f6p_B

Formed in:
- H2O + D-Glucosamine phosphate <=> NH3 + beta-D-Fructose 6-phosphate (rxn15061, EC 3.5.99.6)
- ATP + D-Fructose <=> ADP + H+ + beta-D-Fructose 6-phosphate (rxn15081, EC 2.7.1.1, 2.7.1.4)
- ITP + D-Fructose <=> H+ + IDP + beta-D-Fructose 6-phosphate (rxn15084, EC 2.7.1.1)
- D-Fructose + dATP <=> H+ + dADP + beta-D-Fructose 6-phosphate (rxn15150, EC 2.7.1.1)
- D-mannose-6-phosphate <=> beta-D-Fructose 6-phosphate (rxn15270, EC 5.3.1.8)
- NAD + D-glucitol 6-phosphate <=> NADH + H+ + beta-D-Fructose 6-phosphate (rxn15354, EC 1.1.1.140)
- H2O + D-Fructose 2,6-bisphosphate => Phosphate + beta-D-Fructose 6-phosphate (rxn15361, EC 3.1.3.46, 3.1.3.46-)
- alpha-D-Glucose 6-phosphate <=> beta-D-Fructose 6-phosphate (rxn15364, EC 5.3.1.9)
- ATP + beta-D-Fructose <=> ADP + H+ + beta-D-Fructose 6-phosphate (rxn15435, EC 2.7.1.1, 2.7.1.4)
- H2O + beta-D-Fructose 1,6-bisphosphate <=> Phosphate + beta-D-Fructose 6-phosphate (rxn15494, EC 3.1.3.11)
- D-Fructose + Acyl phosphate <=> Carboxylic acid + beta-D-Fructose 6-phosphate (rxn15733, EC 2.7.1.61)
- Allulose 6-phosphate <=> beta-D-Fructose 6-phosphate (rxn15899, EC 5.1.3.-)
- D-arabino-6-Phospho-hex-3-ulose <=> beta-D-Fructose 6-phosphate (rxn16622, EC 5.3.1.27)
- NAD + D-mannitol, 1-(dihydrogenphosphate) <=> NADH + H+ + beta-D-Fructose 6-phosphate (rxn20181, EC 1.1.1.17)
- beta-D-Glucose 6-phosphate <=> beta-D-Fructose 6-phosphate (rxn20522, EC 5.3.1.9)
- D-mannitol, 1-(dihydrogenphosphate) + NAD-P-OR-NOP <=> H+ + beta-D-Fructose 6-phosphate + NADH-P-OR-NOP (rxn21895, EC 1.1.1.-)
- Phosphoenolpyruvate [inside] + D-Fructose [outside] <=> Pyruvate [inside] + beta-D-Fructose 6-phosphate [inside] (rxn29066)
- Phosphate [outside] + beta-D-Fructose 6-phosphate [inside] <=> Phosphate [inside] + beta-D-Fructose 6-phosphate [outside] (rxn29231)
- Glyceraldehyde3-phosphate + Sedoheptulose7-phosphate <=> D-Erythrose4-phosphate + beta-D-Fructose 6-phosphate (rxn29919, EC 2.2.1.2)
- D-Erythrose4-phosphate + L-Xylulose 5-phosphate <=> Glyceraldehyde3-phosphate + beta-D-Fructose 6-phosphate (rxn30577, EC 2.2.1.1)
- D-glucose-6-phosphate <=> beta-D-Fructose 6-phosphate (rxn33838, EC 5.3.1.9)
- H2O + Fructose-1,6-Phosphate <=> Phosphate + beta-D-Fructose 6-phosphate (rxn33840, EC 3.1.3.11)
- beta-D-Fructose 6-phosphate [outside] <=> beta-D-Fructose 6-phosphate [inside] (rxn34364)
- NADP + D-mannitol, 1-(dihydrogenphosphate) <=> NADPH + H+ + beta-D-Fructose 6-phosphate (rxn37081, EC 1.1.1.-)
- Phosphoenolpyruvate [inside] + beta-D-Fructose [outside] => Pyruvate [inside] + beta-D-Fructose 6-phosphate [inside] (rxn37578)
- H2O + alpha-D-glucosamine 6-phosphate <=> NH3 + beta-D-Fructose 6-phosphate (rxn40734, EC 3.5.99.6)
- CPD-15709 <=> beta-D-Fructose 6-phosphate (rxn43900)
- Phosphate + 6-Phosphosucrose <=> Glucose-1-phosphate + beta-D-Fructose 6-phosphate (rxn47869, EC 2.4.1.329)
- Glyceraldehyde3-phosphate + 6-deoxy-6-sulfo-D-fructose <=> beta-D-Fructose 6-phosphate + (2S)-2-hydroxy-3-oxopropane 1-sulfonate (rxn57220)
Consumed in:
- Phosphate + beta-D-Fructose 6-phosphate => H2O + Acetylphosphate + D-Erythrose4-phosphate (rxn15060, EC 4.1.2.22)
- UDP-glucose + beta-D-Fructose 6-phosphate <=> UDP + H+ + 6-Phosphosucrose (rxn15062, EC 2.4.1.14)
- CTP + beta-D-Fructose 6-phosphate <=> H+ + CDP + beta-D-Fructose 1,6-bisphosphate (rxn15063, EC 2.7.1.11)
- L-Glutamine + beta-D-Fructose 6-phosphate <=> L-Glutamate + D-Glucosamine phosphate (rxn15064, EC 2.6.1.16)
- UTP + beta-D-Fructose 6-phosphate <=> UDP + H+ + beta-D-Fructose 1,6-bisphosphate (rxn15065, EC 2.7.1.11)
- ITP + beta-D-Fructose 6-phosphate <=> H+ + IDP + beta-D-Fructose 1,6-bisphosphate (rxn15066, EC 2.7.1.11)
- Glyceraldehyde3-phosphate + beta-D-Fructose 6-phosphate <=> D-Xylulose5-phosphate + D-Erythrose4-phosphate (rxn15271, EC 2.2.1.1)
- PPi + beta-D-Fructose 6-phosphate <=> Phosphate + H+ + beta-D-Fructose 1,6-bisphosphate (rxn15298, EC 2.7.1.90)
- ATP + beta-D-Fructose 6-phosphate <=> ADP + H+ + beta-D-Fructose 1,6-bisphosphate (rxn15493, EC 2.7.1.11)
- GDP-mannose + beta-D-Fructose 6-phosphate <=> GDP + H+ + Mannosylfructose 6-phosphate (rxn15878, EC 2.4.1.246)
- ADP + beta-D-Fructose 6-phosphate <=> AMP + H+ + beta-D-Fructose 1,6-bisphosphate (rxn15952, EC 2.7.1.146)
- beta-D-Fructose 6-phosphate <=> Glyceraldehyde3-phosphate + Glycerone (rxn26038, EC 4.1.2.-)
- beta-D-Fructose 6-phosphate + UDP-GLUCOSE <=> UDP + H+ + 6-Phosphosucrose (rxn27254, EC 2.4.1.14)
- ATP + beta-D-Fructose 6-phosphate <=> ADP + Fructose-1,6-Phosphate (rxn33839, EC 2.7.1.11)
- ATP + beta-D-Fructose 6-phosphate <=> ADP + H+ + D-Fructose 2,6-bisphosphate (rxn39359, EC 2.7.1.105)
- CTP + H+ + beta-D-Fructose 6-phosphate <=> PPi + CDP-D-fructose (rxn41981)